Dephospho-CoA kinase (coaE, PA4529); also called Dephosphocoenzyme A kinase

Organism: Pseudomonas aeruginosa PAO1
Location: Cytoplasm (Probable)
General function: Involved in dephospho-CoA kinase activity
Specific function: Catalyzes the phosphorylation of the 3'-hydroxyl group of dephosphocoenzyme A to form coenzyme A

Reactions:
Pantetheine 4'-phosphate + Adenosine triphosphate + pantotheine 4'-phosphate => Dephospho-CoA + Pyrophosphate

Metabolites:
3'-dephospho-CoA; Adenosine triphosphate; ADP; Coenzyme A; Dephospho-CoA; Hydrogen ion; pantotheine 4'-phosphate

Gene Ontology:
Function: adenyl nucleotide binding; adenyl ribonucleotide binding; ATP binding; binding; catalytic activity; dephospho-CoA kinase activity; kinase activity; nucleoside binding; purine nucleoside binding; transferase activity; transferase activity, transferring phosphorus-containing groups
Process: cellular metabolic process; coenzyme A biosynthetic process; coenzyme biosynthetic process; coenzyme metabolic process; cofactor metabolic process; metabolic process